Chtop: innate immunity interactions
Curated in InnateDB. Organism: Mus musculus.

- Complex of 291 interactors (physical association; G3bp1 rna, Mug1 rna, Sepsecs rna, Kif24 rna, Rtn3 rna, Tmem210 rna, Bpifb5 rna, Bcas1 rna, Mamld1 rna, 4933411K16Rik rna, Mfge8 rna, Tead3 rna, Cope rna, P4htm rna, Dnttip1 rna, Rab11fip2 rna, Dnajc10 rna, Src rna, Fbxo28 rna, Fstl4 rna, Mrpl15 rna, Zc3h10 rna, Mob3b rna, Mt4 rna, Bdkrb1 rna, Hmox1 rna, 6030452D12Rik rna, Ubr3 rna, Ikbke rna, Ctnna1 rna, Dcaf7 rna, Kndc1 rna, Camk1g rna, Dcaf5 rna, Hira rna, Ranbp2 rna, Kpnb1 rna, Mink1 rna, BC025446 rna, 1700019G17Rik rna, Ddx17 rna, Taar9 rna, Pgf rna, Mapk8ip2 rna, Rps2 rna, Slc25a4 rna, Chid1 rna, Slc25a1 rna, Pycrl rna, Tmprss3 rna, Gm6460 rna, Draxin rna, Tnxb rna, Fus rna, Rangap1 rna, Stk17b rna, Gtpbp6 rna, Fgfr4 rna, Miox rna, 2310061C15Rik rna, Tnrc6c rna, Nlrc5 rna, Epn1 rna, Dlst rna, Neu1 rna, Asb13 rna, Rere rna, Luc7l2 rna, Srsf1 rna, Ccnc rna, Ebf4 rna, Chd4 rna, Mknk2 rna, Hadh rna, Scarf2 rna, 2310036O22Rik rna, Acsf2 rna, Cxcr4 rna, Ddi2 rna, Mtch2 rna, Zfp692 rna, Ifngr2 rna, March6 rna, Rundc3a rna, Snhg3 rna, Kpna2 rna, Sox15 rna, BC005537 rna, Hdac10 rna, Pcsk7 rna, Npm3 rna, Pfkl rna, Gabarap rna, Serpina10 rna, Ddx51 rna, Sdk2 rna, Csnk1g2 rna, Pi4ka rna, Rnf115 rna, Sumo3 rna, Gnpat rna, Masp2 rna, Tbrg4 rna, Vamp2 rna, Sdf2l1 rna, Alg9 rna, Cth rna, Parvg rna, Tssk5 rna, Sh3rf1 rna, Zranb2 rna, Sec24c rna, Recql5 rna, Psmd6 rna, Parl rna, Rsl24d1 rna, Rnf5 rna, Mdn1 rna, Rab4b rna, Rexo1 rna, Thumpd3 rna, Atp13a2 rna, Pou2af1 rna, Timm23 rna, Chd3 rna, Tmbim6 rna, Ifrd2 rna, Srsf5 rna, Gnas rna, Smg5 rna, Hnrnpab rna, Mal rna, Pex19 rna, Srpr rna, Rnf4 rna, Olfr1163 rna, Traf2 rna, Bap1 rna, Aspa rna, Shisa5 rna, Acaca rna, Ddx50 rna, Olfr684 rna, Rbx1 rna, Coq6 rna, Dtnb rna, Eif4g1 rna, Morc2a rna, Opn5 rna, Anapc2 rna, Lrrc33 rna, Rabggtb rna, Pdia6 rna, Tcf3 rna, Glt8d1 rna, Wdr61 rna, Inhbb rna, Adnp2 rna, Ilf3 rna, Ubp1 rna, Ranbp3 rna, R3hdm1 rna, Mcm7 rna, Xrn2 rna, Hiat1 rna, Mcm4 rna, Pa2g4 rna, P2rx4 rna, Dand5 rna, Slc29a1 rna, Elovl1 rna, Ccna2 rna, Rbm38 rna, Dtymk rna, Appbp2 rna, ORF61 rna, Mef2d rna, Mkrn1 rna, Tkt rna, Ddx49 rna, Dgkz rna, Amy1 rna, Nat10 rna, Ankzf1 rna, Cabin1 rna, Ptp4a2 rna, Lactb2 rna, Pml rna, Imp3 rna, Polr2d rna, Bst2 rna, Emd rna, 2010204K13Rik rna, D4Wsu53e rna, Lrrc71 rna, Rcl1 rna, Arhgap23 rna, Ahcy rna, Bhlhe40 rna, Cyb5r1 rna, Bag3 rna, Ivns1abp rna, Lphn1 rna, Ak2 rna, Spcs3 rna, Tug1 rna, Nedd8 rna, B4galt1 rna, Pitpnm2 rna, 2410001C21Rik rna, Actc1 rna, Rasal1 rna, Rnf123 rna, TDPOZ1 rna, 1300001I01Rik rna, Xrcc6bp1 rna, Rer1 rna, Cyb5b rna, Pcnp rna, Stmn1 rna, Nup62 rna, Gna11 rna, Ncapd2 rna, Dpp7 rna, Vipas39 rna, Arfgap1 rna, Cd72 rna, Mll2 rna, Klhdc2 rna, Mll3 rna, Rmnd1 rna, 2810008D09Rik rna, Wdr77 rna, Slc35c2 rna, Tlk2 rna, Pdcd6 rna, Irf3 rna, Rgl2 rna, Rrnad1 rna, Clk1 rna, BC005624 rna, Zcchc17 rna, Fermt3 rna, Dync1li1 rna, Ing4 rna, Ace rna, Mettl22 rna, Tef rna, Dnaja3 rna, Pafah1b3 rna, Pdcd11 rna, Atp2a1 rna, Sall1 rna, Ctsa rna, Atg4d rna, Rbm6 rna, Slc25a12 rna, Psmb7 rna, Dctn2 rna, Ino80 rna, Chtop rna, Fbxl3 rna, Bmi1 rna, Csnk1d rna, Arl1 rna, Clcn4-2 rna, Tuba3a rna, Oxct1 rna, Trim25 rna, Tbc1d23 rna, Pnp rna, Mbtd1 rna, Trim11 rna, Akt3 rna, Kif1c rna, Prpsap1 rna, Smap2 rna, Larp1 rna, Olfr456 rna, Supt4h1 rna, Spata2 rna, Uhrf1bp1l rna, Sae1 rna). rna immunoprecipitation, B cell, spleen, PMID 23553835